Molybdopterin biosynthesis in Proteus mirabilis (strain HI4320)

Class: Cofactor biosynthesis

Member: Cyclic pyranopterin monophosphate synthase, gene moaC (PMI0611), UniProt B4ESV1, EC 4.6.1.17
  (8S)-3',8-cyclo-7,8-dihydroguanosine 5'-triphosphate = cyclic pyranopterin phosphate + diphosphate [RHEA:49580]
  Function: Catalyzes the conversion of (8S)-3',8-cyclo-7,8-dihydroguanosine 5'-triphosphate to cyclic pyranopterin monophosphate (cPMP).
  Evidence for the pathway: by sequence model
